Wnt signaling
Signed pathway graph from NCI-PID. Organism: Homo sapiens.

Noncanonical Wnts/FZD is a complex of WNT6, FZD3, WNT4, WNT5A, WNT11, FZD6

Genes (6): FZD3, FZD6, WNT11, WNT4, WNT5A, WNT6